Organism: Bacillus subtilis 168
Source: BsubCyc 2.6

Reaction steps:
1. an [L-cysteine desulfurase] + L-cysteine => an S-sulfanyl-[L-cysteine desulfurase] + L-alanine (EC 2.8.1.7)
   enzyme: cysteine desulfurase involved in tRNA thiolation, encoded by yrvO (BSU27510)
   enzyme: putative desulfurase involved in iron-sulfur clusters for NAD biosynthesis, encoded by nifS (BSU27880)
   enzyme: cysteine desulfurase, encoded by sufS (BSU32690)
   enzyme: putative cysteine desulfurase, encoded by ycbU (BSU02660)
   enzyme: cysteine desulfurase, encoded by iscS (BSU29590); evidence: experimental, PMID 14567704
2. a [ThiS sulfur-carrier protein] + ATP => a carboxy-adenylated-[ThiS sulfur-carrier protein] + diphosphate (EC 2.7.7.73)
   enzyme: [sulfur-carrier protein ThiS] adenylyltransferase, encoded by thiF (BSU11700); evidence: experimental, PMID 14567704
3. an S-sulfanyl-[L-cysteine desulfurase] + a carboxy-adenylated-[ThiS sulfur-carrier protein] => a thiocarboxy-[ThiS-Protein] + an [L-cysteine desulfurase] + AMP
   enzyme: cysteine desulfurase, encoded by iscS (BSU29590); evidence: experimental, PMID 14567704
   follows step 1
4. H+ + pyruvate + D-glyceraldehyde 3-phosphate => 1-deoxy-D-xylulose 5-phosphate + CO2 (EC 2.2.1.7)
   enzyme: 1-deoxyxylulose-5-phosphate synthase, encoded by dxs (BSU24270); evidence: experimental, PMID 21296950
5. glycine + oxygen => 2-iminoacetate + hydrogen peroxide + H+
   enzyme: glycine oxidase, encoded by thiO (BSU11670); cofactors: FAD; evidence: experimental, PMID 12627963
6. 1-deoxy-D-xylulose 5-phosphate + 2-iminoacetate + a thiocarboxy-[ThiS-Protein] => 2-[(2R,5Z)-(2-carboxy-4-methylthiazol-5(2H)-ylidene]ethyl phosphate + 2 H2O + a [ThiS sulfur-carrier protein] (EC 2.8.1.10)
   enzyme: thiazole synthase, encoded by thiG (BSU11690); evidence: experimental, PMID 14567704
   follows step 4, 3
7. 2-[(2R,5Z)-(2-carboxy-4-methylthiazol-5(2H)-ylidene]ethyl phosphate => 2-(2-carboxy-4-methylthiazol-5-yl)ethyl phosphate (EC 5.3.99.10)
   enzyme: thiazole tautomerase, encoded by tenI (BSU11660); evidence: experimental, PMID 21534620
8. 5-amino-1-(5-phospho-β-D-ribosyl)imidazole + S-adenosyl-L-methionine => 4-amino-2-methyl-5-phosphomethylpyrimidine + 5'-deoxyadenosine + L-methionine + formate + carbon monoxide + 3 H+ (EC 4.1.99.17)
   enzyme: phosphomethylpyrimidine synthase, encoded by thiC (BSU08790); inhibited by thiamin, 4-amino-2-methyl-5-phosphomethylpyrimidine; evidence: experimental, PMID 9370266
9. 4-amino-2-methyl-5-phosphomethylpyrimidine + ATP => 4-amino-2-methyl-5-diphosphomethylpyrimidine + ADP (EC 2.7.4.7)
   enzyme: 4-amino-2-methyl-5-phosphomethylpyrimidine kinase, encoded by thiD (BSU11710); evidence: experimental, PMID 14973012
10. 2-(2-carboxy-4-methylthiazol-5-yl)ethyl phosphate + 4-amino-2-methyl-5-diphosphomethylpyrimidine + 2 H+ => thiamin phosphate + CO2 + diphosphate (EC 2.5.1.3)
   enzyme: thiamin-phosphate diphosphorylase, encoded by thiE (BSU38290); evidence: experimental, PMID 15292217
11. thiamin phosphate + ATP => thiamin diphosphate + ADP (EC 2.7.4.16)
   enzyme: thiamine-monophosphate kinase, encoded by thiL (BSU05900); evidence: experimental, PMID 16291685

Genes (14): iscSA, nifS, sufS, ycbU, iscSB, thiF, dxs, thiO, thiG, tenI, thiC, thiD, thiE, thiL

This is the pathway superpathway of thiamin diphosphate biosynthesis II

Identifier: PWY-6895
Synonyms: superpathway of thiamin diphosphate biosynthesis (Bacillus); superpathway of vitamin B1 biosynthesis (Bacillus)
Pathway class: Thiamine Biosynthesis
Sub-pathways: thiazole biosynthesis II (Bacillus); thiamin diphosphate biosynthesis II (Bacillus); 4-amino-2-methyl-5-diphosphomethylpyrimidine biosynthesis
Linked pathways: thiamin -> salvage; 5-amino-1-(5-phospho-β-D-ribosyl)imidazole -> 5-Aminoimidazole Ribonucleotide Biosynthesis; L-tyrosine -> tyrosine biosynthesis I
Evidence: computational, experimental

Summary:
General Background

Thiamin, also known as vitamin B1, is known to play a fundamental role in energy metabolism. Its discovery followed from the original early research on the anti-beriberi factor found in rice bran. Beriberi, a neurological disease, was particularly prevalent in Asia, where the refining of rice resulted in the removal of the thiamin-containing husk. The anti-beriberi substance was crystallized from rice polishings by Jansen and Donath in 1926. The structure and synthesis of thiamin were reported by Williams. The compound was named thiamine when it was believed to be an amine. When it became clear that it is not an amine, the 'e' was dropped, and the name was changed to thiamin [PMID 16550223].

About This Pathway

The thiamin biosynthesis pathway illustrated here has been studied in Bacillus subtilis. There are several differences between the pathways employed by Bacillus subtilis and by Escherichia coli. 

Thiamin biosynthesis in bacteria is composed of the separate formation of the pyrimidine and thiazole moieties, which are subsequently coupled to form thiamin phosphate. A final phosphorylation reaction yields the biologically active form, thiamin diphosphate. 

The biosynthesis of the thiazole moiety is complex. In Bacillus subtilis it involves six proteins, the products of the iscS, thiF, thiS, thiO, thiG and tenI genes. 

The process begins when the ThiF protein activates a [ThiS sulfur-carrier protein] by adenylation of its carboxy terminus, generating a carboxy-adenylated-[ThiS sulfur-carrier protein]. IscS, a protein that is also involved in the biosynthesis of iron-sulfur clusters, catalyzes the transfer of a sulfur atom from cysteine to the adenylated ThiS, generating a thiocarboxy-[ThiS-Protein].

In a parallel reaction, glycine oxidase (ThiO) forms 2-iminoacetate from glycine.

The main reaction in the thiazole synthesis pathway is a very complex reaction catalyzed by thiazole synthase (ThiG), that requires three inputs: a thiocarboxy-[ThiS-Protein], 1-deoxy-D-xylulose 5-phosphate (DXP) and 2-iminoacetate. For many years the product of this reaction was assumed to be 4-methyl-5-(β-hydroxyethyl)thiazole (thiazole). However, recent work performed with the thiazole synthase from Bacillus subtilis has shown that the actual product is the thiazole tautomer 2-[(2R,5Z)-(2-carboxy-4-methylthiazol-5(2H)-ylidene]ethyl phosphate [PMID 19216519]. A dedicated thiazole tautomerase converts this product into a different tautomer, 2-(2-carboxy-4-methylthiazol-5-yl)ethyl phosphate, which is the actual substrate for the thiamine-phosphate diphosphorylase enzyme [PMID 21534620].

The biosynthesis of the pyrimidine moiety of thiamin is also not simple. The first step is one of the most complicated rearrangement reactions known. The ThiC enzyme belongs to the radical SAM family, all members of which utilize S-adenosyl-L-methionine (SAM) to generate an 5'-deoxyadenosyl radical that in turn serves as an oxidant for a wide variety of enzymatic reactions [PMID 18953358]. The first stage of catalysis is the reduction of SAM to produce L-methionine and a 5-deoxyadenosyl radical, which is generated at the active site. The radical reacts directly with the substrate to catalyze a complex rearrangement reaction that includes two iterative hydrogen atom abstractions (which necessitates the regeneration of the radical following the first abstraction). C1' and C3' of the substrate, which are not inorporated into the product, are converted to formate and carbon monoxide, respectively [PMID 20886485]. The second enzyme, ThiD, is a simple kinase, and produces 4-amino-2-methyl-5-diphosphomethylpyrimidine [PMID 14973012].

The last part of the pathway consists of the coupling of the two moieties of thiamin, forming thiamin phosphate, and its phosphorylation to the biologically active form, thiamin diphosphate. Although it is not absolutely clear at this time, it is possible that thiamine phosphate synthase acts in vivo on different substrates in different organisms [PMID 21534620].

Review: [PMID 22616866]
